# ZAP1 regulon (part 1 of 2)

Organism: Saccharomyces cerevisiae S288c
Source: YEASTRACT+
Targets: 3957 genes: 112 with DNA binding evidence, 3928 with expression evidence, 83 with both
Sign: positive means that the factor raises the gene's expression

lacZ - wt vs mutant promoter sequence (direct evidence; Bird 2000, PMID 10899124). Strain S288c. Condition: cells grown to exponential phase in LZM-galactose supplemented with 1000µM ZnCl2. Genes negatively regulated (1):
ZAP1

lacZ - wt vs mutant promoter sequence (direct evidence; Miyabe 2000, PMID 11027563). Strain S288c. Condition: zinc depletion. Genes positively regulated (1):
ZRC1

lacZ - wt vs mutant promoter sequence (direct evidence; MacDiarmid 2003, PMID 12556516). Strain S288c. Condition: Yeast cells were grown to late log phase in LZM with 10 ?M [Zn2+]. Genes positively regulated (1):
ZRC1

Chip-on-chip (direct evidence; Harbison 2004, PMID 15343339). Strain S288c. Condition: YPD medium; mid-log phase. Genes bound (22):
HMLALPHA2, HMLALPHA1, YCL065W, MATALPHA2, MATALPHA1, YCR041W, ZRT1, MRP13, YHR145C, EGD2, MDM31, BUD19, LST4, ZRT3, ZRT2, SMA2, ORC1, YNL337W, RTC4, TEX1, ZAP1, LOG1

EMSA (direct evidence; Han 2005, PMID 15980062). Strain S288c. Condition: zinc depletion. Genes bound (1):
PIS1

EMSA (direct evidence; Kersting 2006, PMID 16551612). Strain S288c. Condition: in vitro. Genes bound (1):
EKI1

Chip-on-chip (direct evidence; Workman 2006, PMID 16709784). Strain S288c. Genes bound (2):
ZAP1, LOG1

lacZ - wt vs mutant promoter sequence (direct evidence; Wu 2007, PMID 17121842). Strain S288c. Condition: zinc depletion. Genes positively regulated (1):
TSA1

DNA footprinting (direct evidence; Wu 2008, PMID 18673560). Strain S288c. Condition: SD medium + 2% galactose + 1 μM ZnCl2. Genes positively regulated (9):
TKL2, ZRT1, CTT1, SCW4, CSS1, YJL132W, UTH1, LAP3, ATG41

EMSA (direct evidence; Wu 2008, PMID 18673560). Strain S288c. Condition: in vitro. Genes bound (10):
HNT1, SED1, PRB1, ENO2, TIS11, TSA1, HPF1, SAM3, HSP26, UBX6

ChIP (direct evidence; Frey 2011, PMID 21177862). Strain S288c. Condition: LZM (Low Zinc Medium) + 3microM ZnCl2. Genes bound (1):
YOR387C

ChIP (direct evidence; Toesca 2011, PMID 21738494). Strain S288c. Condition: zinc depletion. Genes bound (1):
ZRT1

EMSA (direct evidence; Soto-Cardalda 2012, PMID 22128164). Strain S288c. Condition: zinc depletion. Genes bound (1):
PAH1

ChIP-exo (direct evidence; Rossi 2021, PMID 33692541). Strain BY4741. Condition: YPD medium, 25.C. Genes bound (25):
TEF2, SRD1, GAL3, SNQ2, ZRT1, NAB2, NBP35, CUP1-2, RSC30, FLO11, TDH2, YJR115W, LST4, ZRT3, NUP100, CCW12, HOG1, ZRT2, KAP95, YMR317W, YOL085C, ATG41, TRE1, ZAP1, LOG1

Chip-on-chip (direct evidence; Lee 2002, PMID 12399584). Strain S288c. Condition: YPD medium; mid-log phase. Genes bound (69):
TRS20, MTC4, HMLALPHA2, YCL065W, SPB1, MATALPHA2, MATALPHA1, YCR041W, CDC50, HMRA1, PAU3, ADH7, ATG9, RPL31A, YDR042C, RPC11, AIM7, RTR2, IRC3, PAU10, YDR543C, GCD11, ICL1, ADH4, ZRT1,
TAD1, RPL1B, PIB2, YGR026W, MRP13, MRPS35, COS6, YRF1-3, DED81, YHR145C, LAM1, EGD2, MDM31, YJL225C, SOP4, COY1, YKL177W, LST4, ZRT3, LHS1, YLL067C, DIP2, ZRT2, ACE2, RPS29A,
YRF1-4, SMA2, ORC1, YNL338W, YNL337W, COS1, RTC4, TEX1, YNL018C, PAU6, YRF1-7, TFC3, SWD1, YBL111C, YBL109W, AAC3, ZAP1, LOG1, YNCE0013W

lacZ - wt vs TF overexpression (indirect evidence; MacDiarmid 2000, PMID 10856230). Strain S288c. Condition: zinc-replete medium (SD + 2 µM ZnCl2). Genes positively regulated (1):
ZRT3

Microarray analysis - wt vs TF mutant (indirect evidence; Lyons 2000, PMID 10884426). Strain DY1457. Condition: Exponential cells grown in synthetic defined medium + zinc. Genes positively regulated (30):
COS2, PST1, ZIP1, COS4, VEL1, ADH4, GPG1, COS8, YJL132W, MNN14, TPO5, MCD4, COS3, SEG1, ADE17, ZRC1, URA10, PRC1, FET4, COS1, YNL234W, ZRG17, PHM7, IZH2, BAG7,
YOR387C, ATG41, MOH1, NRG2, ZAP1

lacZ - wt vs TF mutant (indirect evidence; Lyons 2000, PMID 10884426). Strain DY1457. Condition: Exponential cells grown in synthetic defined medium. Genes positively regulated (7):
DPP1, ADH4, ZRC1, FET4, ZRG17, ZPS1, IZH2

lacZ - wt vs TF overexpression (indirect evidence; Lyons 2000, PMID 10884426). Strain DY1457. Condition: Exponential cells grown in synthetic defined medium + zinc. Genes positively regulated (4):
DPP1, ADH4, ZRT1, FET4

lacZ - wt vs TF mutant (indirect evidence; Yuan 2000, PMID 10978274). Strain YPH252. Condition: 0.1 microM Zinc. Genes positively regulated (5):
DPP1, ADH4, MCD4, ZRG17, ZAP1

lacZ - wt vs TF mutant (indirect evidence; Han 2001, PMID 11139591). Strain S288c. Condition: cells in zinc-deplete media (SD medium without zinc sulfate) weregrown to the exponential phase of growth (A600 nm ; 0.5) in the absence of zinc sulfate. Genes positively regulated (2):
DPP1, ZRT1

lacZ - wt vs TF mutant (indirect evidence; Waters 2002, PMID 12095998). Strain BY4743. Condition: Zinc deficiency; cells grown aerobically to mid-log phase in CSD medium. Genes positively regulated (1):
FET4

Proteomics - wt vs TF mutant (indirect evidence; Zhu 2002, PMID 12415544). Strain S288c. Condition: Yeast strains were grown in chelated synthetic defined (CSD) medium as previously described. The zinc concentration in the medium was maintained at less than 50 nM. The zap1? strain was grown in normal CSD while the wt strain was grown in Leu-d3 labeled CSD medium. Genes negatively regulated (1):
MET6

Northern blot - wt vs TF mutant (indirect evidence; Higgins 2003, PMID 14660410). Strain S288c. Condition: zinc depletion. Genes positively regulated (2):
VEL1, YOR387C

Northern blot - wt vs TF mutant (indirect evidence; Bird 2004, PMID 14976557). Strain S288c. Condition: Zinc stress. Genes positively regulated (2):
ZRT1, ZRT2

Microarray analysis - wt vs TF mutant (indirect evidence; Wu 2007, PMID 17121842). Strain S288c. Condition: zinc depletion. Genes positively regulated (4):
ZRT1, ZRT3, ZRT2, FET4

lacZ - wt vs TF mutant (indirect evidence; Wu 2007, PMID 17121842). Strain S288c. Condition: zinc depletion. Genes positively regulated (1):
ZRC1

lacZ - wt vs TF mutant (indirect evidence; Soto 2008, PMID 18276583). Strain S288c. Condition: zinc depletion. Genes positively regulated (1):
CKI1

Microarray analysis - wt vs TF overexpression (indirect evidence; Wu 2008, PMID 18673560). Strain S288c. Condition: SD medium + 2% galactose + 1 μM ZnCl2. Genes positively regulated (1):
YNL234W

lacZ - wt vs TF mutant (indirect evidence; Frey 2011, PMID 21177862). Strain S288c. Condition: LZM (Low Zinc Medium) + 3microM ZnCl2. Genes positively regulated (6):
DPP1, VEL1, ZRT1, ZRT3, TSA1, ZPS1

Microarray analysis - wt vs TF mutant (indirect evidence; Frey 2011, PMID 21177862). Strain S288c. Condition: LZM (Low Zinc Medium) + 3microM ZnCl2. Genes positively regulated (8):
MNT2, ADH4, MUP1, MCD4, ADE17, LAP3, YNL234W, ZRG17

lacZ - wt vs TF mutant (indirect evidence; Frey 2011, PMID 21177862). Strain S288c. Condition: LZM (Low Zinc Medium) + 3microM ZnCl2. Genes negatively regulated (1):
SSA3

RT-PCR - wt vs TF mutant (indirect evidence; Bernard 2015, PMID 26649943). Strain S288c. Condition: mid-log phase - YPD. Genes negatively regulated (3):
ATG14, ATG9, ATG32

RT-PCR - wt vs TF mutant (indirect evidence; Singh 2016, PMID 26711224). Strain S288c. Condition: SD medium + 2% glucose + 50 microg/mL kanamycin. Genes positively regulated (4):
DPP1, POX1, YEH2, PGC1

RT-PCR - wt vs TF mutant (indirect evidence; Singh 2016, PMID 26711224). Strain S288c. Condition: SD medium + 2% glycerol. Genes positively regulated (5):
OAR1, LIP2, LIP5, ETR1, AIM22

Northern blot - wt vs TF mutant (indirect evidence; MacDiarmid 2016, PMID 27432887). Strain S288c. Condition: LZM 1M ZnCl2 - UBI4 short lenght transcript. Genes positively regulated (1):
UBI4

RT-PCR - wt vs. TF mutant (indirect evidence; Tatip 2020, PMID 31692084). Strain BY4743. Condition: LZM + 1 microM ZnCl2. Genes negatively regulated (1):
YDL124W

RT-PCR - wt vs. TF mutant (indirect evidence; Tatip 2020, PMID 31692084). Strain BY4743. Condition: LZM + 1 microM ZnCl2. Genes positively regulated (1):
ZRT3

 (Zhao 1997, PMID 9271382). Strain S288c. Genes regulated, sign not stated (3):
ZRT1, ZRT2, ZAP1

Microarray analysis - WT vs TF Deletion (indirect evidence; Lyons 2000, PMID 10884426). Strain DY1457. Condition: Cells were grown in 100 ml of CSD (Chelex-treated synthetic defined medium) containing <100 nM of zinc. Cells were inoculated from overnight cultures into CSD at an initial OD600 = 0.01 and grown to mid-log phase (OD600 ≈ 0.5) before RNA isolation. Genes negatively regulated (238):
YBR099C, PCH2, THI2, MRPS5, TAE1, DUG2, YBR300C, YCR022C, YCR025C, RPS14A, ARE1, RAD18, CDC39, ADH7, PRR2, NOP6, YDL163W, YDL129W, YDL114W, TRM3, RPP1A, YDL032W, DIA3, TRP1, DAS2,
UPS3, YDR239C, BTT1, MRX10, YDR290W, UBX5, YDR344C, YDR401W, YDR426C, YDR433W, YDR442W, RPS17B, JIP4, YDR476C, EMI2, SPS2, SPS1, API2, YDR535C, STL1, SOM1, UTR2, RPL34A, YER076C, YER097W,
SHO1, YER121W, CAK1, ATG18, MRX20, TAN1, MTC3, MET13, VPS73, MRH4, YGL034C, RPL24A, RPL30, JAC1, MSB2, TIM21, TPC1, CLB6, DAM1, SYF2, YGR153W, YGR201C, YGR210C, RTA1, IMA1,
YGR291C, RIM4, SPO11, RPL27A, ECM12, TRM5, STE12, AHT1, TDA11, MDM31, IMA3, XBP1, YIL059C, YIL058W, YIL028W, DAL1, DAL2, IMA4, IMA5, HXT8, YJL213W, OPT1, LAA1, YJL193W, RPS14B,
BUD19, ATG36, PIR5, RPS21B, IME2, LSB6, MPS3, SYS1, NUP85, BFA1, CDC8, DAN1, EMC3, YKL102C, YKL097C, CYT2, DHR2, OSI1, YKL053W, RGT1, HCS1, RPL14A, YKR005C, YKR073C, PTR2,
RPL40B, SIR1, YLL056C, RRT7, LMO1, UBR2, YLR046C, FYV7, XYL2, LAM6, XDJ1, YLR111W, RRN5, IDP2, YLR184W, CRR1, ECM22, YLR235C, BOP2, YLR278C, ECI1, RPL38, REC102, YLR349W, YLR358C,
FBP1, SWC7, DUS3, SST2, YLR458W, YML122C, TAF13, CAT2, YOX1, YML6, TRM9, PEX9, AVO2, CTF13, RPS10B, PET111, CAT8, FKS3, RFC3, YNL028W, MRP7, SWM2, YNR014W, ATP23, IMA2,
ADH1, MET22, RPP2A, YOL037C, IFM1, TIR4, YOR013W, YOR050C, YOR072W, MSB1, SPR1, RPL33B, YOR263C, RPS10A, SPS4, MEK1, YOR366W, FDH1, DIP5, YPL257W, CLN2, YPL251W, IQG1, CSM4, YPL197C,
YPL182C, PPT2, RPL33A, MKK2, SPP1, YPL136W, HOS3, YPL114W, RPS6A, RPS9A, ISM1, SRL4, IRC15, RQC2, TFC8, CIT3, THP3, YPR064W, SRP54, PRP4, YPR196W, ARR3, GEM1, TFC3, YAR070C,
RPL32, ALG3, PET112, MCM2, HAP3, HHF1, GAL7, GAL10, RPL4A, ALG14, PRY3, YHC3, AIM22

Microarray analysis - WT vs TF Deletion (indirect evidence; Lyons 2000, PMID 10884426). Strain DY1457. Condition: Cells were grown in 100 ml of CSD (Chelex-treated synthetic defined medium) containing <100 nM of zinc. Cells were inoculated from overnight cultures into CSD at an initial OD600 = 0.01 and grown to mid-log phase (OD600 ≈ 0.5) before RNA isolation. Genes positively regulated (301):
CMD1, YSA1, TKL2, YBR137W, ATG42, MAK5, ARA1, YSY6, NPL4, FZO1, YPC1, MCM7, PDB1, ROT2, OM14, APE3, HMLALPHA1, RRP7, MATALPHA2, OCA4, YDL199C, UFD2, PPH22, ENT1, CRD1,
ARF2, NPC2, DET1, EMC10, OCA6, SWF1, CPR1, HMO1, NGG1, SDH4, HST4, GCD6, ADK1, PEX5, GLO2, DPP1, RTT103, YFT2, GPI8, ATP22, YPR1, RPT3, NCB2, YDR413C, IZH1,
YDR514C, URC2, YRF1-1, PAU2, VAC8, EDC2, YER079W, UTP7, PUP3, PRS2, GLC7, YER186C, VTC2, PRE4, RPN12, PAU11, MNT2, ZRT1, NIF3, COX13, COX4, YIP5, YGL159W, ARI1, YGL140C,
COQ8, LCL3, HNM1, CGR1, COG7, ERG26, EFM5, SCM4, MUP1, PEX8, DBF2, RRP46, YGR160W, YGR190C, PET54, FOL2, PAU12, COS6, YHL017W, DAP2, RPF1, HXT5, GRE3, PPX1, YHR219W,
REV7, ASG1, QDR2, RHO3, FYV10, PIG2, CKA1, MNT3, EPS1, YIL001W, IST3, GTT1, ATG27, CPS1, RPA34, SFH5, GZF3, YJL107C, CHS6, TMA22, LSM8, CYC1, OSM1, HAM1, OPI3,
VPS25, MGM101, COS5, COS9, PEX1, YKT6, SDS22, YKL177W, ZRT3, EBP2, GPM1, NNR2, YKL123W, DGR2, RAD27, ABF1, AAN1, NUP120, ANR2, NFU1, ATP7, ARC19, PRP40, UTH1, TRM2,
LAS1, YKR070W, TVP38, PAU18, YLL020C, SOF1, SFI1, YLR036C, PAU23, ARP6, REX3, ZRT2, TIS11, PUT1, DPH6, SEC13, UCC1, VPS63, DCS1, EXG1, HRI1, BUD6, NUP2, TAL1, RSC2,
SSQ1, REH1, STE23, SFP1, ATG23, FPR4, GTR1, ATR1, ALO1, DUS1, ERG5, PEX12, MSN2, FAR3, EUC1, EPO1, ERG29, LDO16, MSS11, CEP3, ALD2, YMR173W-A, HSC82, GCV2, ERG2,
ERG8, RNT1, CUS1, ROY1, TIF11, YMR265C, RSN1, PRM15, HSH155, DYN3, YMR316C-B, MDJ2, MCK1, ORC5, RTC4, LAP3, ALG9, IES2, RHO5, NSG2, YNL150W, NAM9, NOP15, NST1, SNN1,
LAT1, YNL040W, SIW14, HEF3, MPP6, ARC35, ZPS1, GRE2, YOL131W, VPS68, YGK3, MDH2, HRP1, ATG19, YOL050C, CRS5, IRC23, DIA2, LEO1, ATG40, ISN1, DCS2, PTP2, STE13, MCT1,
KIN4, DGA1, RPN8, FSH3, PLP2, RRP36, UAF30, HSH49, SCD5, APM1, SUI3, CHP1, MMT2, NIP7, PET20, PEP4, NOP53, ISU1, YPL071C, VPS28, TIM50, GRX5, ERG10, HST2, SUT2,
MRX21, DIB1, PRE2, MRD1, YLH47, YPR127W, YPR148C, YPR150W, SUE1, RHO1, MLC2, ARR1, AIM2, CLN3, NUP60, MIX23, ATP1, PTC3, SEC17, RRT1, PRP6, AKL1, HSP26, SEC18, GWT1,
GYP6

Microarray analysis - wt vs TF overexpression (indirect evidence; Chua 2006, PMID 16880382). Condition: Cells grown in selective medium supplemented with 2% raffinose before induction with 2% galactose for 3 h. Genes negatively regulated (131):
PHO3, PHO5, ADH5, MBA1, MRPS5, MAL32, CHA1, LEU2, THR4, IMG2, YDL241W, CDC13, GGC1, ASF2, CDC36, KNH1, YDL012C, SWF1, SAC6, MTQ2, YDR249C, NSE3, ARO80, CAD1, GPI17,
SDH7, YEL073C, IES6, URA3, RSM18, IES5, TSC11, AGX1, HSP12, ARO2, PYC1, ALG13, AGA2, PRP38, MRPL25, TOM20, ASK10, YHB1, MPC3, SOL4, MSR1, HXT1, LSM12, SPL2, RPC10,
MRPL6, IMP3, REC104, SUC2, FMC1, RGI2, TIR3, EST3, URM1, SQT1, DCG1, INO1, ROQ1, MRS3, PAM16, MHO1, CYC1, RPL43B, RSM26, TIM8, MRP49, MRPL31, CWP1, YNK1, MDM35,
MRPL20, COX17, PAM18, NFG1, USB1, UPS2, SKG3, YKE2, ATP18, PRP39, YML6, MRPL39, ERG6, ADH3, SIP5, LDO16, AIM36, DNF3, YMR206W, RRP5, CUS1, SAP30, ADH2, ADH6, SNO2,
GIS2, MGS1, IPI3, IBD2, YGP1, PGA1, ALF1, AAH1, DBP2, GCD10, NCE103, TIM23, ADH1, ATP19, DDR2, HMS1, PTC5, DCI1, CPA1, PPT2, ISU1, COX11, PDH1, BDH1, PRX1,
IAI11, TOD6, FUS3, SCO1, MRPL8, AIM22

Microarray analysis - wt vs TF overexpression (indirect evidence; Chua 2006, PMID 16880382). Condition: Cells grown in selective medium supplemented with 2% raffinose before induction with 2% galactose for 3 h. Genes positively regulated (130):
TOS1, SMP1, PCH2, MCM7, PCS60, VHC1, HAB1, SRO9, PTC6, HXT15, RDI1, YDL124W, YDL086W, HEM13, TGL2, ARO1, DPP1, URH1, SSN2, EUG1, SIT1, CIN8, SDD1, ZRG8, DOT6,
COX15, ACT1, YFR006W, VEL1, MNT2, ZRT1, CLG1, HOS2, ATG1, AMS1, ITC1, MET13, GPG1, TOS8, DBP3, YGL039W, LEU1, PMA1, BUD9, PDC6, BUB1, ENO1, GND2, RAD2, ARO9,
ENO2, FMO1, RPN2, PIG2, HXT8, CPS1, TOH1, YJL132W, CYR1, CPA2, OXP1, ZRT3, MCD4, SMF3, PDC1, YLR046C, XYL2, GAL2, EMP70, TIS11, RKM5, GSY2, ATG39, ERO1, NTE1,
TSA1, HXT2, STV1, PGM2, ADD37, ICY1, FET4, RTC4, LAP3, YNL190W, MLF3, SUN4, ARE2, MPP6, DSE4, ZPS1, PHM7, ATG19, IZH2, AUS1, AKR2, SPP2, YOR338W, YOR387C, FDH1,
YOR389W, HSP33, PAU21, ATG41, MF(ALPHA)1, SET6, PEP4, MRX11, PMA2, RMI1, SWI1, YPR003C, YPR015C, HTS1, SKI3, OPT2, CLN3, CDC19, DRS2, LTE1, GAL10, TAT1, HSP26, IML2, SCP160,
TDH1, NUP192, TAD2, KAR2, YIL171W

Microarray analysis - TF Over-expression vs WT (indirect evidence; Wu 2008, PMID 18673560). Strain DY1457. Condition: Transformants were inoculated into zinc-replete SD medium + 2% galactose + 1 μM ZnCl2 and grown for 20–24 h before harvesting at an optical density measured at 600 nm (OD600) of ~0.8. Genes positively regulated (1628):
PAU8, SEO1, YAL065C, PBY1, RXT2, YBR096W, EXO84, SIF2, AIM3, YBR116C, TKL2, MUD1, TFC1, PTC4, AGP2, HSL7, YBR134W, ATG42, IRA1, BMT2, NPL4, SMY2, UMP1, EHT1, YBR184W,
MSI1, PGI1, BEM1, MCM7, COS111, FTH1, NGR1, SDS24, PYC2, PCS60, YBR225W, YBR226C, SLX1, VHC1, PRP5, ERT1, VVS1, ALG7, ISW1, MRPL37, SDH8, HSM3, UBX7, DPB3, SAF1,
HAB1, APE3, YBR287W, APM3, SNF5, VBA2, MAL33, MAL31, PAU24, FYV5, PRD1, MGR1, PDI1, ATG22, LSB5, MXR2, STE50, RNQ1, NFS1, DCC1, SGF29, ILV6, STP22, CIT2, HSP30,
YCR023C, SLM5, PMP1, YCR025C, NPP1, FEN2, SNT1, PHO87, TAF2, ARE1, YCR050C, RSC6, TVS1, CPR4, ERS1, PTC6, AHC2, TRX3, ABP1, YCR099C, EMA35, COS7, MPH2, SOR2, THI13,
AAD4, YDL242W, GUD1, GYP7, PTP1, WHI4, HBT1, FMP45, YDL221W, RRI1, SHR3, UGA4, YDL199C, SEC31, SNF3, UFD2, YDL187C, DLD1, GLT1, UGX2, ENT1, LDB17, CRD1, RPO21, SCM3,
PPH21, CDC53, VCX1, CDC48, HNT1, SNA4, CYK3, KIN28, PHO2, BUG1, YDL094C, NUR1, YDL086W, NDE2, MRK1, YET3, YDL057W, NPC2, FAD1, PRM7, YDL038C, GPR1, MPS1, OSH2, YDL016C,
YDL009C, NTH1, YDR008C, SNQ2, PSF1, MLG1, RAD28, MIX14, ENA5, ENA2, ENA1, NRG1, HEM13, DET1, YDR053W, CDC34, PST1, YOS9, TGL2, UBC5, RTR2, OCA6, DOS2, FMP16, RAD55,
SED1, PET100, TVP23, AFR1, ILT1, DNF2, YDR094W, GIS1, KIN1, YDR124W, ECM18, ARO1, MTC5, YDR131C, YCF1, RGP1, MTQ2, DOP1, NBP2, CWC15, SEC5, STB3, HSP42, SDH4, SCC2,
SAS4, PLP1, MSC2, ADR1, SPR28, CRF1, HEM1, FMN1, SEC26, YDR239C, AMD2, TRS23, VHS1, PAM1, MET32, CHL4, RMD5, YDR262W, AKR1, MTH1, DPP1, ZIP1, INM2, RTT103, SSD1,
DPL1, PIB1, RAD34, HIM1, YFT2, SWA2, YDR327W, YDR338C, FCF1, YPS7, CNL1, EAF1, YDR360W, MOR1, KEI1, CTS2, ARH1, CIN10, RVS167, SHE9, URH1, PDR15, STE14, DFM1, HKR1,
SIP1, CAD1, DYN2, SNX41, NPL3, PPZ2, GPI19, THI74, YDR442W, SSN2, YDR455C, NHX1, HEH2, MFA1, STP1, YDR474C, JIP4, YDR476C, PEX29, VPS72, VPS60, PKH1, YDR491C, IZH1, PUF6,
SPG3, PSP1, GMC1, YDR509W, APA2, HSP31, FIT1, YDR535C, YDR537C, YDR541C, YRF1-1, YEL077C, YEL075C, DLD3, DSF1, HPA3, PRB1, HHY1, SDD1, IES6, GTA1, UTR4, UTR5, SPF1, PMP2,
NPP2, GLC3, YEL008W, MIT1, YEA6, FMP52, TIR1, HEM14, FAA2, SPC25, ISC1, SBH2, SRB4, YAT2, HVG1, ACA1, SPO73, HMF1, PCL6, FCY22, CEM1, YER066C-A, RGI1, TDA2, PTP3,
MRX1, YER084W, DOT6, SHC1, UBP9, SSA4, KAP123, AVT6, YER119C-A, VFA1, GDI1, DDI1, UBP5, FTR1, OXA1, YER158C, BUR6, CHD1, DNF1, BRR2, ECM32, DMC1, YER189W, YRF1-2, YFL068W,
YFL067W, YFL065C, YFL064C, YFL063W, COS4, DDI3, AGP3, AQY3, DAK2, YFL051C, SWP82, LAM5, RIM15, YFL032W, AGX1, GAT1, PAU5, YFL015C, HSP12, AUA1, YFL006W, NIC96, YFR006W, FAR7, UBP6,
CMK1, YFR018C, FAB1, LSB3, ULI1, PTR3, SMC2, SAP155, IRC6, DUG1, RET2, RPN12, PAU11, YPS5, VEL1, MNT2, ADH4, ZRT1, DOC1, ADE57, EMC4, VID30, EDC1, CLG1, CHC1,
MDS3, HOS2, YGL193C, IME4, YGL188C, TPN1, YGL185C, GTS1, ATG1, MPT5, CUP2, YGL165C, YRB30, YIP5, AIM14, ARI1, AMS1, LYS5, YGL152C, GPI10, YGL140C, ITC1, SNT2, SCS3, MET13,
MON1, GPG1, TOS8, VPS45, YGL088W, MMS2, HSF1, YGL072C, NPY1, SGF73, PUS2, PYC1, DUO1, PRM8, YGL052W, TIF4632, ALG13, YGL042C, YGL039W, VIR1, AGA2, PGD1, STT3, ERG4, PMA1,
BRP1, RPN14, EFM5, CUL3, TFG2, YGR011W, SNU71, MSB2, YGR022C, MTL1, GSC2, TAM41, FMP48, YGR069W, PEX8, TWF1, CTT1, DBF2, PCP1, CLD1, MEP1, YGR130C, YGR137W, VPS62, BTN2,
THI4, GPC1, YGR151C, YGR153W, PTI1, CHO2, RTS3, GTR2, YIP1, YGR176W, ATF2, TFG1, BUB1, CRH1, YGR190C, HIP1, TDH3, PDX1, SKI6, FYV8, SNG1, YCH1, ADE3, TRX2, SLI1,
CCH1, DIE2, SPG1, YGR237C, YAP1802, MPC3, BRF1, MGA1, ENO1, GND2, BUD32, YGR266W, SCW4, BGL2, ERV29, MAL13, MAL11, YGR290W, PAU12, COS6, YRF1-3, YHL050C, YHL049C, COS8, ARN2,
PAU13, ECM34, ARN1, VMR1, WSC4, APM2, MCO14, ETP1, YAP3, HSE1, MYO1, VMA10, NCP1, INM1, YHK8, SMF2, QNS1, KSP1, NAM8, RTC3, YHR095W, HXT5, SFB3, KIC1, GRE3,
BZZ1, DMA1, ANS1, YHR131C, ECM14, CHS7, YHR145C, LAM1, LIN1, TDA11, PEX18, YAP1801, MPC2, ENO2, ROF1, OYE2, YHR180W, SVP26, RGD3, SSP1, KOG1, GPI16, PTH1, CTF8, SCH9,
CRG1, FLO5, YHR212C, YHR213W, YHR214W, YHR214W-A, IMD2, YHR217C, YHR218W, YHR219W, YIL177C, PAU14, VTH1, CSS1, SOA1, SUC2, POT1, BNR1, GUT2, RRD1, ESL1, SLN1, ATG32, SSL2, AXL2,
TMA108, SIM1, QDR2, QDR1, PRM5, HOS4, SEC24, YIL108W, PFK26, XBP1, YIL100W, SGA1, PRK1, AIM19, SPO22, RNR3, ARC15, YIL060W, YIL059C, RGI2, YIL055C, MET30, PIG2, GVP36, TED1,
CST6, BCY1, SSM4, ATG45, YKE4, VID28, YIL014C-A, PDR11, YIA6, MPH1, PAN1, MND2, DAL1, DAL4, YPS6, YIR040C, PAU15, YIR043C, YIR044C, YJL225C, PAU1, VTH2, IMA4, HXT9, YJL218W,
PEX2, YJL206C, ECM25, SWI3, CPS1, TOH1, YJL163C, PIR5, HSP150, CIS3, FBP26, YJL152W, SNA3, ROQ1, YAK1, RPB4, YUR1, YJL132W, URA2, TRK1, SPT10, RPE1, YJL120W, MEF2, LSB6,
CHS6, SAP185, BBC1, MPS3, MAD3, CYR1, SYS1, AVT1, YJR015W, TES1, YJR020W, REC107, RBH2, RAV1, OSM1, CDC8, PTK2, MNN14, TOR1, EAF6, ACF4, TMH11, FIP1, IME1, RPL43B,
VPS25, URA8, ECM27, LIH1, YJR115W, TDA4, STE24, RSF2, SGM1, HOM6, YJR142W, BAT2, DAN4, THI11, SOR1, MPH3, COS5, YJR162C, YKL225W, PAU16, YKL222C, MCH2, COS9, SRY1, OXP1,
YRA2, UBA1, STE6, EMC3, ADD66, EAP1, PTK1, PEX1, SDS22, DPH2, ASH1, ZRT3, SNU114, NNK1, MCD4, PIR3, RCN1, APE2, YKL153W, GPM1, NNR2, AVT3, MRP8, YKL136W, RCI50,
MYO3, SSH4, DGR2, APN1, RAD27, HAP4, GFA1, HOT13, SMY1, YKL070W, YET1, MNR2, MSN4, DEF1, LPX2, CSE4, ANR2, MMO1, PHD1, PTM1, RGT1, AIM26, YKL036C, TUL1, GPX1,
SKA1, CDC16, SPT23, AUR1, VPS1, YKR005C, MEH1, FOX2, YKR015C, SET3, GAP1, YKR040C, UTH1, YKR045C, PLN1, YKR047W, TRK2, HFL1, YSR3, PAM17, GPT2, BET3, YKR075C, ECM4, TVP38,
TGL4, SRL3, PTR2, PCK1, UBP11, SKG1, FLO10, YLL066C, YLL065W, PAU18, AYT1, MMP1, GTT2, JLP1, YLL053C, AQY2, FRE6, LDB18, ATG10, VPS13, YLL032C, GPI13, RRT7, FRA1, PAU17,

Systematic name: YJL056C
Product: Zap1p
